Reaction: tamoxifen,NADPH:oxygen oxidoreductase (N-oxide-forming)
KEGG reaction R08266

Equation
Tamoxifen + Oxygen + NADPH + H+ <=> Tamoxifen N-oxide + NADP+ + H2O

Compounds
H2O (C00001, H2O)
NADPH (C00005, C21H30N7O17P3)
NADP+ (C00006, C21H29N7O17P3)
Oxygen (C00007, O2)
H+ (C00080, H)
Tamoxifen (C07108, C26H29NO)
Tamoxifen N-oxide (C16545, C26H29NO2)

Substrate-product pairs
NADPH / NADP+ (RC00001)
Tamoxifen / Tamoxifen N-oxide (RC02233)

Pathways
Drug metabolism - cytochrome P450 (map00982)

Enzymes
flavin-containing monooxygenase (EC 1.14.13.8)

Orthologs
dimethylaniline monooxygenase (N-oxide forming) / hypotaurine monooxygenase (FMO, K00485): human 101060372, FMO1, FMO2, FMO3, FMO4, FMO5; Arabidopsis FMO1, AT5G45180

Comment
FMO1,FMO3
